MNXR99684: Alpha-fucosidase, cytosol

Reaction: alpha-L-fucose (MNXM1364298) + De-Fuc form of PA6 (MNXM7256) = PA6 (MNXM6369) + H2O (WATER)
Not balanced or not checked.
Compounds:
- alpha-L-fucose (MNXM1364298; chebi:42548), C6H12O5, charge 0, SMILES C[C@@H]1O[C@@H](O)[C@@H](O)[C@H](O)[C@@H]1O
- De-Fuc form of PA6 (MNXM7256; biggM:s2l2n2m2masn)
- PA6 (MNXM6369; biggM:s2l2fn2m2masn)
- H2O (WATER; mnx:WATER), H2O, charge 0, SMILES [H]O[H]

The same reaction in each source database:
- BiGG FUCASE (Alpha-fucosidase, cytosol): L-Fucose + De-Fuc form of PA6 = H2O H2O + PA6
- BiGG FUCASEe (Alpha-fucosidase, extracellular): L-Fucose + De-Fuc form of PA6 = H2O H2O + PA6
- BiGG FUCASEly (Alpha-fucosidase, lysosomal): L-Fucose + De-Fuc form of PA6 = H2O H2O + PA6
